MNXR105124: UMP kinase (dGTP)

Reaction: UDP (MNXM1102128) + dGDP (MNXM436) = UMP (MNXM1104823) + dGTP (MNXM344)
Mass and charge balanced.
Compounds:
- UDP (MNXM1102128; chebi:58223), C9H11N2O12P2, charge -3, SMILES O=C1C=CN([C@@H]2O[C@H](COP(=O)([O-])OP(=O)([O-])[O-])[C@@H](O)[C@H]2O)C(=O)N1
- dGDP (MNXM436; chebi:58595), C10H12N5O10P2, charge -3, SMILES NC1=NC2=C(N=CN2[C@H]2C[C@H](O)[C@@H](COP(=O)([O-])OP(=O)([O-])[O-])O2)C(=O)N1
- UMP (MNXM1104823; chebi:57865), C9H11N2O9P, charge -2, SMILES O=C1C=CN([C@@H]2O[C@H](COP(=O)([O-])[O-])[C@@H](O)[C@H]2O)C(=O)N1
- dGTP (MNXM344; chebi:61429), C10H12N5O13P3, charge -4, SMILES NC1=NC2=C(N=CN2[C@H]2C[C@H](O)[C@@H](COP(=O)([O-])OP(=O)([O-])OP(=O)([O-])[O-])O2)C(=O)N1

The same reaction in each source database:
- BiGG UMPK7 (UMP kinase (dGTP)): DGDP C10H12N5O10P2 + UDP C9H11N2O12P2 = DGTP C10H12N5O13P3 + UMP C9H11N2O9P
- BiGG UMPK7n (UMP kinase (dGTP),nuclear): DGDP C10H12N5O10P2 + UDP C9H11N2O12P2 = UMP C9H11N2O9P + DGTP C10H12N5O13P3
- VMH UMPK7: dGTP + UMP => UDP + dGDP
- VMH UMPK7n: dGTP + UMP => dGDP + UDP
